A biochemical reaction

Equation
Isocorypalmine + [Reduced NADPH---hemoprotein reductase] + Oxygen <=> (S)-Canadine + [Oxidized NADPH---hemoprotein reductase] + 2 H2O

Compounds
  H2O (C00001, H2O)
  Oxygen (C00007, O2)
  [Reduced NADPH---hemoprotein reductase] (C03024)
  [Oxidized NADPH---hemoprotein reductase] (C03161)
  (S)-Canadine (C03329, C20H21NO4)
  Isocorypalmine (C04118, C20H23NO4)

Substrate-product pairs
  (S)-Canadine / Isocorypalmine (RC00925)

Pathways
  Isoquinoline alkaloid biosynthesis (map00950)
  Metabolic pathways (map01100)
  Biosynthesis of secondary metabolites (map01110)

Modules
  Noscapine biosynthesis, (S)-reticuline => noscapine (M00946)

Name of this reaction: (S)-tetrahydrocolumbamine,[reduced NADPH---hemoprotein reductase]:oxygen oxidoreductase (methylenedioxy-bridge-forming)
KEGG reaction R04400

Enzymes
  1.14.21.6 Transferred to (EC 1.14.19.68)

Orthologs
  (S)-stylopine/(S)-canadine/(S)-nandinine synthase (CYP719A1_2_3_13, K13395)

Cross-references
  RHEA: 21459
